Plasticity within striatal direct pathway neurons following neonatal dopamine depletion is mediated through a novel functional coupling of serotonin 5-HT2 receptors to the ERK 1/2 Map Kinase pathway
Plasticity within striatal direct pathway neurons following neonatal dopamine depletion is mediated through a novel functional coupling of serotonin 5-HT2 receptors to the ERK 1/2 Map Kinase pathway. Pierre Brown, et al. J Comp Neurol. ;498(3):415-430. PMC2585776, F6

Animals pretreated with vehicle and then with DOI (5mg/kg) showed the characteristic Fos response in both the lesioned (6A-1) and intact (6A-2) striatum, as well as the characteristic pERK1/2 response (6C-1) in the neonatal lesioned striatum. Pretreatment of neonatal lesioned rats with Ketanserin (40mg/kg), completely blocked DOI (5mg/kg) induced Fos-IR (6B-1, 6B-2) and ERK1/2 phosphorylation (6D-1). Therefore ERK1/2 phosphorylation in striatal neurons is mediated via drug induced activation of 5-HT2 receptors. Scale bar = 1mm in 6A, 6B, 6C and 6D; 100μm in all other photomicrographs

Text mining of the figure suggests these Homo sapiens genes: MAPK14, MAPK12, MAPK13, MAPK10, MAPK9, MAPK1, MAPK11, MAPK8, FOS, MAPK3
